Relations of Homo sapiens LATS1 in Comparative Toxicogenomics Database, through Pathway Commons
Pathway Commons computed the links between genes from records about chemicals. Many just mean that two genes share a chemical or a treatment in the cited papers.

LATS1 changes the state of MTF1 [PMID 24719451, 27251275, 35027733]; YAP1 [PMID 12535517, 15302935, 16674116, 18158288, 18220336, 18452278 and 213 more].
LATS1 has its state changed by ATOX1 [PMID 32278528, 35027733]; ATP7A [PMID 11350187, 14985339, 15467011, 15923132, 21336677, 23345593 and 5 more]; ATP7B [PMID 16549536, 24368744, 24522273, 32278528, 35027733]; CA1 [PMID 23720494, 35027733]; CLDN3 [PMID 23053666, 35027733]; CLDN4 [PMID 23053666, 35027733]; EGF [PMID 1502195, 35027733]; HSPA1B [PMID 16513158, 35027733]; IFNA1 [PMID 16005709, 35027733]; IFNA13 [PMID 16005709, 35027733]; IFNG [PMID 19306086, 35027733]; IL1A [PMID 1502195, 9278552, 35027733]; IL1B [PMID 1502195, 35027733]; IL6 [PMID 16513158, 20471814, 21333594, 35027733]; LEP [PMID 10965932, 35027733]; MCOLN1 [PMID 20864526, 35027733]; MIR182 [PMID 22045813, 35027733]; MIR183 [PMID 22045813, 35027733]; MIR96 [PMID 22045813, 35027733]; MTHFR [PMID 24583748, 35027733]; NBDY [PMID 23720494, 35027733]; NGB [PMID 19154338, 35027733]; PPCDC [PMID 23720494, 35027733]; PSEN1 [PMID 21239495, 35027733]; SCO1 [PMID 21563821, 35027733].
LATS1 has its state changed by SCO2 [PMID 21563821, 23345593, 35027733]; SELENBP1 [PMID 23720494, 35027733]; SLC11A2 [PMID 19306086, 35027733]; SLC30A1 [PMID 18615482, 35027733]; SLC30A2 [PMID 17065149, 17126599, 17349999, 19494234, 19496757, 35027733]; SLC30A3 [PMID 17349999, 35027733]; SLC30A5 [PMID 17234632, 35027733]; SLC30A8 [PMID 16984975, 35027733]; SLC31A1 [PMID 25594011, 32278528, 35027733]; SLC31A2 [PMID 24522273, 35027733]; SLC39A1 [PMID 11301334, 12888280, 14525987, 15322118, 17126599, 25089007 and 1 more]; SLC39A4 [PMID 12801924, 14709598, 15322118, 17126599, 17202136, 35027733]; SLC39A6 [PMID 12839489, 17126599, 18272141, 35027733]; SLC39A8 [PMID 18390834, 35027733]; SMIM1 [PMID 23720494, 35027733]; TNF [PMID 7532385, 16513158, 19306086, 35027733]; TRPM7 [PMID 30770447, 35027733]; TRPV5 [PMID 23968883, 35027733]; TRPV6 [PMID 21146870, 35027733].
LATS1 is affected by (20S)-ginsenoside Rg3 [PMID 31916386]; 5-aza-2'-deoxycytidine [PMID 17049657]; Copper; Delta(9)-tetrahydrocannabinol [PMID 29691375]; Licochalcone A [PMID 34845814]; N,N,N',N'-tetrakis(2-pyridylmethyl)ethylenediamine [PMID 35027733]; Zinc deficiency; aristolochic acid A [PMID 33212167]; benzo[a]pyrene [PMID 27901495]; cadmium atom [PMID 35301059]; cadmium dichloride [PMID 35027733]; caffeine [PMID 35688186]; chlorpromazine [PMID 30703373]; copper(II) sulfate [PMID 19549813]; coumarin [PMID 35688186]; cyclosporin A [PMID 25562108]; dicrotophos [PMID 28302478]; doxorubicin [PMID 29803840]; gingerol [PMID 32926756]; gold molecular entity [PMID 34973136]; hydrogen peroxide [PMID 18951874]; leflunomide [PMID 28988120]; silicon dioxide [PMID 25895662]; sodium arsenite [PMID 33939924]; sunitinib [PMID 31533062].
LATS1 is affected by valproic acid [PMID 28001369]; zinc dichloride [PMID 35027733].
LATS1 is in a complex with CAPRIN1.